Transport, Mitochondrial in Trypanosoma cruzi Dm28c
Subsystem of iIS312_Epimastigote, a genome-scale metabolic model of Trypanosoma cruzi Dm28c. It holds 20 reactions.

- CoA [cytosol] <=> CoA [mitochondria]. CoA transporter  mitochondrial   irreversible, no gene assigned. MetaNetX MNXR96815.
- H+ [cytosol] + Phosphate [cytosol] <=> H+ [mitochondria] + Phosphate [mitochondria]. Phosphate transporter  mitochondrial, no gene assigned. Rhea 29939, 29941; MetaNetX MNXR102872.
- Ammonium [cytosol] <=> Ammonium [mitochondria]. NH3 mitochondrial transport, no gene assigned. Rhea 28749, 28748; MetaNetX MNXR101950.
- ADP C10H12N5O10P2 [cytosol] + ATP C10H12N5O13P3 [mitochondria] => ADP C10H12N5O10P2 [mitochondria] + ATP C10H12N5O13P3 [cytosol]. ADP/ATP transporter, mitochondrial (EC 2.7.4.6), no gene assigned. Rhea 34999, 35000; KEGG R00124; MetaNetX MNXR96123.
- O2 [cytosol] <=> O2 [mitochondria]. O2 transport  diffusion, no gene assigned. MetaNetX MNXR102090.
- Oxaloacetate [cytosol] <=> Oxaloacetate [mitochondria]. Oxaloacetatetransporter,mitochondrion, no gene assigned.
- Acetate [cytosol] <=> Acetate [mitochondria]. Acetate transport  mitochondrial, no gene assigned. Rhea 27817, 27814; MetaNetX MNXR95431.
- CO2 [cytosol] <=> CO2 [mitochondria]. CO2 transport  diffusion   mitochondrial, no gene assigned. MetaNetX MNXR96810.
- L-Alanine [mitochondria] <=> L-Alanine [cytosol]. Alanine transport from mitochondia to cytoplasm, no gene assigned. MetaNetX MNXR95706.
- H2O [cytosol] <=> H2O [mitochondria]. H2O transport  mitochondrial, no gene assigned. Rhea 29668, 29669; MetaNetX MNXR98641.
- H+ [cytosol] + L-Threonine [cytosol] <=> H+ [mitochondria] + L-Threonine [mitochondria]. Threonine mitochondrial transport via proton symport, no gene assigned. Rhea 28886, 28885; MetaNetX MNXR104850.
- H+ [cytosol] + Pyruvate [cytosol] => H+ [mitochondria] + Pyruvate [mitochondria]. Pyruvate mitochondrial transport via proton symport, no gene assigned. MetaNetX MNXR103385.
- H+ [cytosol] + L-Proline [cytosol] <=> H+ [mitochondria] + L-Proline [mitochondria]. Proline/H+ symporter, mitochondrial, no gene assigned. Rhea 28963, 28964; MetaNetX MNXR103211.
- Acetyl-CoA [cytosol] <=> Acetyl-CoA [mitochondria]. Acetyl-CoATransporter(mito/cytosol), no gene assigned. MetaNetX MNXR95223.
- Glycine [cytosol] <=> Glycine [mitochondria]. Glycine passive transport to mitochondria, no gene assigned. MetaNetX MNXR100371.
- L-Aspartate [mitochondria] + L-Glutamate [cytosol] <=> L-Aspartate [cytosol] + L-Glutamate [mitochondria]. Aspartate glutamate transporter, no gene assigned. MetaNetX MNXR96083.
- L-Aspartate [cytosol] <=> L-Aspartate [mitochondria]. Aspartatetransport,mitochondrion, no gene assigned.
- Citrate [cytosol] + L-Malate [mitochondria] <=> Citrate [mitochondria] + L-Malate [cytosol]. Citrate transport  mitochondrial, no gene assigned. MetaNetX MNXR96753.
- 2-Oxoglutarate [mitochondria] + L-Malate [cytosol] <=> 2-Oxoglutarate [cytosol] + L-Malate [mitochondria]. Dicarboxylate/tricarboxylate carrier (mal:akg), mitochondrial, no gene assigned. MetaNetX MNXR95659.
- L-Malate [cytosol] + Succinate [mitochondria] <=> L-Malate [mitochondria] + Succinate [cytosol]. Dicarboxylate transport, mitochondrial, no gene assigned. Rhea 29329, 29327; MetaNetX MNXR97456.